Pathway figure: Signal biasing of GLP-1 receptor agonism and associated downstream effects
Paper: The 40% weight-reduction craze: Market volatility, metabolic nuance, and the quest for sustainable health. Weiping Han, et al. Mol Cells. 2026 Jul;49(7). PMC13235340, F2
Automatic matches of the figure's words to Homo sapiens gene names (unchecked): CAMP

Caption: Signal biasing of GLP-1 receptor agonism and associated downstream effects. The schematic compares the signaling profiles of standard GLP-1 receptor agonists (GLP-1RA) versus biased agonists. Pathway A (G-protein/cAMP) mediates the primary therapeutic effects, including glycemic control and insulinotropic actions. Pathway B (β-arrestin) traditionally serves as an "off-switch" through receptor internalization and desensitization. Biased agonists are shown to selectively favor Pathway A, with loss of off-switch in Pathway B, resulting in persistent activation of GLP-1R, which may be associated with neurodevelopmental and psychiatric side effects
